hsa-miR-1245b-3p
Homo sapiens, miRTarBase

Content: experimentally tested microRNA to target interactions; genes are those of the organism named

Weak evidence from HITS-CLIP, PMID 19536157 (5):
- ACADSB (acyl-CoA dehydrogenase short/branched chain)
- GPR183 (G protein-coupled receptor 183)
- HNRNPU (heterogeneous nuclear ribonucleoprotein U)
- LY6K (lymphocyte antigen 6 family member K)
- ZNF24 (zinc finger protein 24)

Weak evidence from HITS-CLIP, PMID 23313552 (4):
- KHSRP (KH-type splicing regulatory protein)
- MEAF6 (MYST/Esa1 associated factor 6)
- RAN (RAN, member RAS oncogene family)
- ZNF154 (zinc finger protein 154)

Weak evidence from HITS-CLIP, PMID 23706177 (1):
CPA4

Weak evidence from HITS-CLIP, PMID 23824327 (6):
KCNN3, KLHL12, PARP2, EVC2, EMC3, SHROOM1

Weak evidence from PAR-CLIP, PMID 20371350 (6):
VPS53 CRKL DOCK7 DDX21 TOMM40 KIF21A

Weak evidence from PAR-CLIP, PMID 21572407 (7):
- ETNK1 (ethanolamine kinase 1)
- KDELR2 (KDEL endoplasmic reticulum protein retention receptor 2)
- PGAM4 (phosphoglycerate mutase family member 4)
- RGR (retinal G protein coupled receptor)
- TMA16 (translation machinery associated 16 homolog)
- TNPO1 (transportin 1)
- YWHAH (tyrosine 3-monooxygenase/tryptophan 5-monooxygenase activation protein eta)

Weak evidence from PAR-CLIP, PMID 22012620 (8):
- BAK1 (BCL2 antagonist/killer 1)
- C6orf89 (chromosome 6 open reading frame 89)
- CYGB (cytoglobin)
- ESYT2 (extended synaptotagmin 2)
- FOXN3 (forkhead box N3)
- GTPBP10 (GTP binding protein 10)
- NHSL2 (NHS like 2)
- SLC28A1 (solute carrier family 28 member 1)

Weak evidence from PAR-CLIP, PMID 22100165 (3):
SESN3, PAIP1, SHOC2

Weak evidence from PAR-CLIP, PMID 22291592 (1):
CAMK4

Weak evidence from PAR-CLIP, PMID 23446348 (1):
PDPK1

Weak evidence from PAR-CLIP, PMID 23592263 (19):
CPNE3 MATR3 EPB41L4B GTPBP2 SFXN1 UQCRH ONECUT3 PHF19 IER2 MCFD2 CALR AGTRAP LRRC20 E2F3 TIMM22 CEP162 SLC48A1 SLC38A2 CCDC117

Weak evidence from PAR-CLIP, PMID 24398324 (1):
ZMAT3

Weak evidence from PAR-CLIP, PMID 26701625 (14):
ARL17B, YKT6, RMND5A, ZSCAN25, NACC1, SARS1, SSR1, RRAS, RPL7L1, NUCB1, RBCK1, SKI, UBE2D3, HMGA2

Weak evidence from PAR-CLIP, PMID 27292025 (3):
C7, RHOF, YARS1
